SBML model, repository matthiaskoenig/sbmlutils: six_sub_protein_cascade_graupner2007_upper_branch.ode

XPP model
This model was converted from XPP ode format to SBML using sbmlutils-0.1.5a6.
# Six Subunit Model of CaMKII # # Graupner, M. and Brunel, N., STDP in a bistable synapse model based on CaMKII and associated signaling pathways, PLoS Comput Biol, 3(11), e221, 2299-2323 (2007). # # Please note that this file allows to compute the steady-states of the CaMKII # phosphorylation level with respect to calicum. The parameter used here allow # to reproduce the data shown in Fig.3C by the blue line (p.2303) in the above # menioned paper. # The steady-state diagram consits of two separate branches which have to be computed # separately. This is the case since the initial point (specified by 'init') has to # be a fixed point on the respective branch. This file allows to compute the upper branch # including the UP state. The computation starts at Ca_0 = 0.2 \mu M. # # Note however that all the dynamic simulations of the model were not done with xppaut. # The dynamics of the CaMKII-system has been implemented in a C++ code. Please contact # the authors for further informations. # # this file is set to run: # 1. start xppaut and load file # $ xppaut # 2. lauch auto # click -> File -> AUTO # 3. run auto # click -> Run -> Steady State # and you will get the fix-points of the system with the bistability # # auto parameters @ NPR=400, NMAX=40000, DSMAX=0.01, DS=.01, PARMIN=0, PARMAX=2 @ AUTOXMIN=0, AUTOXMAX=2, AUTOYMIN=0, AUTOYMAX=210, AUTOVAR=Ta # # note that total receptor pop is conserved # so p0+p1+...+p10 is constant # this leads to a zero eigenvalue, so we set the total # receptor population to be p0i=20 and eliminate p0 # this allows AUTO to do its thing without # choking # # initial conditions to start at Ca=0.2 # required to compuate the fix-point island including the UP state # init B1=1.325911,B2=2.146327,B3=0.816472,B4=0.348016 init B5=3.218889,B6=1.346285,B7=1.380859 init B8=0.215422,B9=4.942081,B10=2.434134 init B11=1.284668,B12=8.591719,B13=4.727069 init PP1=0.00515738, I1P=0.00755588 init TA=132.3964 # # param Ca=0.2 param b0i=33.3 param K5=0.1, CaM=0.1 param L1=0.1, L2=0.025, L3=0.32, L4=0.40 param k6=6, k7=6 param PP10=0.2 param k12=6000 param KM=0.4 param k11=500, km11=0.1 param I10=1 param Kdcan=0.053, ncan=3, kcan0=0.1, kcan=18 param Kdpka=0.11, npka=8, kpka0=0.00359, kpka=100
# occupied receptors rr=sum(0,12)of(shift(B1,i')) # p0 is whats left from total B0=b0i-rr
# total activated and inactivated subunit concentrations tact= B1 + 2*(B2 + B3 + B4) + 3*(B5 + B6 + B7 + B8) + 4*(B9 + B10 + B11) + 5*B12 + 6*B13
# kinetic equations phossum=B1 + 2*(B2 + B3 + B4) + 3*(B5 + B6 + B7 + B8) + 4*(B9 + B10 + B11) + 5*B12 + 6*B13 #PP1=Ca^3/(KL^3 + Ca^3) #PP1=base + kpp1*Ca^3/(KL^3 + Ca^3)*KH^4/(KH^4 + Ca^4) k10=k12*PP1/(KM + phossum) # C=CaM/(1 + L4/Ca + L3*L4/(Ca^2) + L2*L3*L4/(Ca^3) + L1*L2*L3*L4/(Ca^4)) gamma=C/(K5+C) vPKA=kpka0 + kpka/(1 + (Kdpka/C)^npka) vCaN=kcan0 + kcan/(1 + (Kdcan/C)^ncan)
# at last the equations
B1' = 6*k6*gamma^2*B0 - 4*k6*gamma^2*B1 - k7*gamma*B1 - k10*B1 + 2*k10*(B2 + B3 + B4) # B2' = k7*gamma*B1 + k6*gamma^2*B1 - 3*k6*gamma^2*B2 - k7*gamma*B2 - 2*k10*B2 + k10*(2*B5 + B6 + B7) B3' = 2*k6*gamma^2*B1 - 2*k7*gamma*B3 - 2*k6*gamma^2*B3 - 2*k10*B3 + k10*(B5 + B6 + B7 + 3*B8) B4' = k6*gamma^2*B1 - 2*k7*gamma*B4 - 2*k6*gamma^2*B4 - 2*k10*B4 + k10*(B6 + B7) # B5' = k7*gamma*B2 + k7*gamma*B3 + k6*gamma^2*B2 - k7*gamma*B5 - 2*k6*gamma^2*B5 - 3*k10*B5 + k10*(2*B9 + B10) B6' = k6*gamma^2*B2 + k6*gamma^2*B3 + 2*k7*gamma*B4 - k6*gamma^2*B6 - 2*k7*gamma*B6 - 3*k10*B6 + k10*(B9 + B10 + 2*B11) B7' = k6*gamma^2*B2 + k7*gamma*B3 + 2*k6*gamma^2*B4 - k6*gamma^2*B7 - 2*k7*gamma*B7 - 3*k10*B7 + k10*(B9 + B10 + 2*B11) B8' = k6*gamma^2*B3 - 3*k7*gamma*B8 - 3*k10*B8 + k10*B10 # B9' = k7*gamma*B5 + k6*gamma^2*B5 + k7*gamma*B6 + k7*gamma*B7 - k6*gamma^2*B9 - k7*gamma*B9 - 4*k10*B9 + 2*k10*B12 B10'= k6*gamma^2*B5 + k6*gamma^2*B6 + k7*gamma*B7 + 3*k7*gamma*B8 - 2*k7*gamma*B10 - 4*k10*B10 + 2*k10*B12 B11'= k7*gamma*B6 + k6*gamma^2*B7 - 2*k7*gamma*B11 - 4*k10*B11 + k10*B12 # B12'= k7*gamma*B9 + k6*gamma^2*B9 + 2*k7*gamma*B10 + 2*k7*gamma*B11 - k7*gamma*B12 - 5*k10*B12 + 6*k10*B13 # B13'= k7*gamma*B12 - 6*k10*B13 # PP1'= -k11*I1P*PP1 + km11*(PP10 - PP1) I1P'= -k11*I1P*PP1 + km11*(PP10 - PP1) + vPKA*I10 - vCaN*I1P
# dummy to get steady-state value of total phosphate - this can be plotted now # in AUTO! ta'=-ta+tact aux act=tact #@ total=2000,dt=5,meth=cvode #@ total=100,dt=0.001 @ total=1000,dt=0.001 @ bound=100000 @ maxstor=100000 @ njmp=10
done
This file has been produced by sbmlutils.
Copyright © 2017 Matthias Koenig
Redistribution and use of any part of this model, with or without modification, are permitted provided that the following conditions are met:
Redistributions of this SBML file must retain the above copyright notice, this list of conditions and the following disclaimer.
Redistributions in a different form must reproduce the above copyright notice, this list of conditions and the following disclaimer in the documentation and/or other materials provided with the distribution.


Rules and equations
- d(b1)/dt = 6 * k6 * gamma^2 * b0 - 4 * k6 * gamma^2 * b1 - k7 * gamma * b1 - k10 * b1 + 2 * k10 * (b2 + b3 + b4)
- d(b2)/dt = k7 * gamma * b1 + k6 * gamma^2 * b1 - 3 * k6 * gamma^2 * b2 - k7 * gamma * b2 - 2 * k10 * b2 + k10 * (2 * b5 + b6 + b7)
- d(b3)/dt = 2 * k6 * gamma^2 * b1 - 2 * k7 * gamma * b3 - 2 * k6 * gamma^2 * b3 - 2 * k10 * b3 + k10 * (b5 + b6 + b7 + 3 * b8)
- d(b4)/dt = k6 * gamma^2 * b1 - 2 * k7 * gamma * b4 - 2 * k6 * gamma^2 * b4 - 2 * k10 * b4 + k10 * (b6 + b7)
- d(b5)/dt = k7 * gamma * b2 + k7 * gamma * b3 + k6 * gamma^2 * b2 - k7 * gamma * b5 - 2 * k6 * gamma^2 * b5 - 3 * k10 * b5 + k10 * (2 * b9 + b10)
- d(b6)/dt = k6 * gamma^2 * b2 + k6 * gamma^2 * b3 + 2 * k7 * gamma * b4 - k6 * gamma^2 * b6 - 2 * k7 * gamma * b6 - 3 * k10 * b6 + k10 * (b9 + b10 + 2 * b11)
- d(b7)/dt = k6 * gamma^2 * b2 + k7 * gamma * b3 + 2 * k6 * gamma^2 * b4 - k6 * gamma^2 * b7 - 2 * k7 * gamma * b7 - 3 * k10 * b7 + k10 * (b9 + b10 + 2 * b11)
- d(b8)/dt = k6 * gamma^2 * b3 - 3 * k7 * gamma * b8 - 3 * k10 * b8 + k10 * b10
- d(b9)/dt = k7 * gamma * b5 + k6 * gamma^2 * b5 + k7 * gamma * b6 + k7 * gamma * b7 - k6 * gamma^2 * b9 - k7 * gamma * b9 - 4 * k10 * b9 + 2 * k10 * b12
- d(b10)/dt = k6 * gamma^2 * b5 + k6 * gamma^2 * b6 + k7 * gamma * b7 + 3 * k7 * gamma * b8 - 2 * k7 * gamma * b10 - 4 * k10 * b10 + 2 * k10 * b12
- d(b11)/dt = k7 * gamma * b6 + k6 * gamma^2 * b7 - 2 * k7 * gamma * b11 - 4 * k10 * b11 + k10 * b12
- d(b12)/dt = k7 * gamma * b9 + k6 * gamma^2 * b9 + 2 * k7 * gamma * b10 + 2 * k7 * gamma * b11 - k7 * gamma * b12 - 5 * k10 * b12 + 6 * k10 * b13
- d(b13)/dt = k7 * gamma * b12 - 6 * k10 * b13
- d(pp1)/dt = (-k11) * i1p * pp1 + km11 * (pp10 - pp1)
- d(i1p)/dt = (-k11) * i1p * pp1 + km11 * (pp10 - pp1) + vpka * i10 - vcan * i1p
- d(ta)/dt = -ta + tact
- rr = 
- b0 = b0i - rr
- tact = b1 + 2 * (b2 + b3 + b4) + 3 * (b5 + b6 + b7 + b8) + 4 * (b9 + b10 + b11) + 5 * b12 + 6 * b13
- phossum = b1 + 2 * (b2 + b3 + b4) + 3 * (b5 + b6 + b7 + b8) + 4 * (b9 + b10 + b11) + 5 * b12 + 6 * b13
- k10 = k12 * pp1 / (km + phossum)
- c = cam / (1 + l4 / ca + l3 * l4 / ca^2 + l2 * l3 * l4 / ca^3 + l1 * l2 * l3 * l4 / ca^4)
- gamma = c / (k5 + c)
- vpka = kpka0 + kpka / (1 + (kdpka / c)^npka)
- vcan = kcan0 + kcan / (1 + (kdcan / c)^ncan)
- act = tact
- t = time

Functions
- max(x, y) = {x if x > y; otherwise y}
- min(x, y) = {x if x < y; otherwise y}
- heav(x) = {0 if x < 0; 0.5 if x = 0; 1 if x > 0; otherwise 0}
- mod(x, y) = {x - y * ceiling(x / y) if x < 0 xor y < 0; otherwise x - y * floor(x / y)}

Parameters
b1 (b1 = 1.325911) = 1.32591; b2 (b2 = 2.146327) = 2.14633; b3 (b3 = 0.816472) = 0.816472; b4 (b4 = 0.348016) = 0.348016; b5 (b5 = 3.218889) = 3.21889; b6 (b6 = 1.346285) = 1.34628; b7 (b7 = 1.380859) = 1.38086; b8 (b8 = 0.215422) = 0.215422; b9 (b9 = 4.942081) = 4.94208; b10 (b10 = 2.434134) = 2.43413; b11 (b11 = 1.284668) = 1.28467; b12 (b12 = 8.591719) = 8.59172
b13 (b13 = 4.727069) = 4.72707; pp1 (pp1 = 0.00515738) = 0.00515738; i1p (i1p = 0.00755588) = 0.00755588; ta (ta = 132.3964) = 132.396; ca (ca = 0.2) = 0.2; b0i (b0i = 33.3) = 33.3; k5 (k5 = 0.1) = 0.1; cam (cam = 0.1) = 0.1; l1 (l1 = 0.1) = 0.1; l2 (l2 = 0.025) = 0.025; l3 (l3 = 0.32) = 0.32; l4 (l4 = 0.40) = 0.4
k6 (k6 = 6) = 6; k7 (k7 = 6) = 6; pp10 (pp10 = 0.2) = 0.2; k12 (k12 = 6000) = 6000; km (km = 0.4) = 0.4; k11 (k11 = 500) = 500; km11 (km11 = 0.1) = 0.1; i10 (i10 = 1) = 1; kdcan (kdcan = 0.053) = 0.053; ncan (ncan = 3) = 3; kcan0 (kcan0 = 0.1) = 0.1; kcan (kcan = 18) = 18
kdpka (kdpka = 0.11) = 0.11; npka (npka = 8) = 8; kpka0 (kpka0 = 0.00359) = 0.00359; kpka (kpka = 100) = 100